dihydroequilin
Homo sapiens, Comparative Toxicogenomics Database, MeSH C014482

Effects on cell and tissue processes:
- dihydroequilin results in decreased lipoprotein oxidation, in Plasma (PMID 11723413)
